Candidate Homo sapiens genes, from OCR of the figure and alias matching: TF, SHE, DAO, CCIN

Caption: The estrogen signaling pathway. CREB highlighted in red is among the most prominent oncotarget involved in its signaling, .
Paper: Identification of novel dysregulated key genes in Breast cancer through high throughput ChIP-Seq data analysis. Utkarsh Raj, et al. Sci Rep. 2017;7:3229. PMC5468232, F11
Pathway figure: Estrogen signaling pathway
